Organism: Homo sapiens
Specific function: Adapter or scaffold protein which participates in the assembly of numerous protein complexes and is involved in several cellular processes such as cell fate determination, cytoskeletal organization, repression of gene transcription, cell-cell adhesion, cell differentiation, proliferation and migration. Positively regulates microRNA (miRNA)-mediated gene silencing and is essential for P-body formation and integrity. Acts as a hypoxic regulator by bridging an association between the prolyl hydroxylases and VHL enabling efficient degradation of HIF1A. Acts as a transcriptional corepressor for SNAI1- and SNAI2/SLUG-dependent repression of E-cadherin transcription. Negatively regulates the Hippo signaling pathway and antagonizes phosphorylation of YAP1. Inhibits E2F-mediated transcription, and suppresses the expression of the majority of genes with E2F1-responsive elements. Regulates osteoblast development, function, differentiation and stress osteoclastogenesis. Enhances the ability of TRAF6 to activate adapter protein complex 1 (AP-1) and negatively regulates the canonical Wnt receptor signaling pathway in osteoblasts. May act as a tumor suppressor by inhibiting cell proliferation.
Domains: LIM (PF00412)

Pathways
Hippo signaling pathway (map04390); Hippo signaling pathway - multiple species (map04392)

Associated metabolites
Prolyl

Gene Ontology
Biological process: phosphorylation; cell migration; negative regulation of canonical Wnt receptor signaling pathway; negative regulation of transcription, DNA-dependent; regulation of transcription from RNA polymerase II promoter in response to hypoxia; regulation of cell shape; cytoskeleton organization; negative regulation of osteoblast differentiation; cytoplasmic mRNA processing body assembly; positive regulation of gene silencing by miRNA; negative regulation of hippo signaling; gene silencing by miRNA; regulation of transcription, DNA-dependent; osteoblast development; response to hypoxia
Cellular component: adherens junction; focal adhesion; cytosol; cytoplasm; plasma membrane; nucleus; nucleoplasm; transcription factor complex; cytoplasmic mRNA processing body; RNA-induced silencing complex
Molecular function: metal ion binding; transcription corepressor activity

References
PMID 15489334, PMID 18669648, PMID 19690332, PMID 19413330, PMID 15144186, PMID 11352561, PMID 20068231, PMID 23186163, PMID 21269460, PMID 21834987, PMID 24275569, PMID 21406692, PMID 18331720, PMID 20303269, PMID 20616046, PMID 22286099, PMID 15870274, PMID 10647888, PMID 15542589, PMID 18439753, PMID 18712738

Protein: LIM domain-containing protein 1 (gene LIMD1, UniProt Q9UGP4, HMDBP14106)